anandamide degradation (MetaCyc pathway; reactions matched in BKMS-react)

1. anandamide + H2O = arachidonic acid + ethanolamine
   enzyme: amidase (EC 3.5.1.4) [Saccharomyces cerevisiae S288C AMD2; Arabidopsis thaliana AMI1, At4g34880]; N-(long-chain-acyl)ethanolamine deacylase (EC 3.5.1.60) [Homo sapiens NAAA; Mus musculus Naaa]; fatty acid amide hydrolase (EC 3.5.1.99) [Homo sapiens FAAH, FAAH2; Mus musculus Faah; Arabidopsis thaliana FAAH]
   note: natural substrates
   ids: MetaCyc RXN6666-2; SABIO-RK 7929; BRENDA BR49107,BS432868
Gene names in square brackets are Swiss-Prot proteins with that EC number.